Polypeptide chain elongation in Prochlorococcus marinus (strain NATL1A)

Class: Protein biosynthesis

Member: Elongation factor P, gene efp (NATL1_00251), UniProt A2BZC9
  Location: Cytoplasm
  Function: Involved in peptide bond synthesis. Stimulates efficient translation and peptide-bond synthesis on native or reconstituted 70S ribosomes in vitro. Probably functions indirectly by altering the affinity of the ribosome for aminoacyl-tRNA, thus increasing their reactivity as acceptors for peptidyl transferase.
  Evidence for the pathway: by sequence model
